Macrophages phagocytosis
Atlas of Inflammation Resolution. Organism: Homo sapiens.

Steps:
1. LPS => CD14 [macrophage] (stimulated by LBP; PMID 28691037, 9400820)
2. LPS activates MSR1 [macrophage] (PMID 28691037, 10722588, 16926412)
3. CD14 [macrophage] may activate unknown signalling cascades [macrophage] (PMID 28691037)
4. unknown signalling cascades [macrophage] may activate phagocytosis, engulfment [macrophage] (PMID 28691037)
5. MSR1 [macrophage] may activate unknown signalling cascades [macrophage] (PMID 28691037)
6. Ca2+ [endoplasmicreticulum] => Ca2+ [macrophage] (transport; catalysed by ITPR1 [endoplasmicreticulum]; PMID 28691037)
7. Ca2+ [macrophage] may activate unknown signalling cascades [macrophage] (PMID 28691037)
8. AvB3 [macrophage] may activate unknown signalling cascades [macrophage] (PMID 28691037)
9. AvB3 [macrophage] activates α5β1 [macrophage] (PMID 7525603)
10. α5β1 [macrophage] may activate unknown signalling cascades [macrophage] (PMID 28691037)
11. Polysaccharides of some yeast cells activates CLEC7A [macrophage] (PMID 28691037, 15304394)
12. CLEC7A [macrophage] may activate unknown signalling cascades [macrophage] (PMID 28691037)
13. Mannan activates MRC1 [macrophage] (PMID 28691037, 2258707)
14. MRC1 [macrophage] may activate unknown signalling cascades [macrophage] (PMID 28691037)
15. LTA activates MSR1 [macrophage] (PMID 28691037, 10722588, 16926412)
16. PIP2 [macrophage] => PIP3 [macrophage] (catalysed by PI3K [macrophage]; PMID 28691037)
17. PIP2 [macrophage] activates IP3 [macrophage] (catalysed by PLCG1 [macrophage]; PMID 28691037)
18. PIP2 [macrophage] activates DAG [macrophage] (catalysed by PLCG1 [macrophage]; PMID 28691037)
19. PIP3 [macrophage] may activate Rac [macrophage] (PMID 28691037)
20. PIP3 [macrophage] activates myosin ii filament organization [macrophage] (PMID 28691037)
21. Rac [macrophage] activates SCAR/WAVE complex [macrophage] (PMID 28691037)
22. SCAR/WAVE complex [macrophage] activates ARP2/3 complex [macrophage] (PMID 28691037)
23. ARP2/3 complex [macrophage] activates actin filament polymerization [macrophage] (PMID 28691037)
24. actin filament polymerization [macrophage] activates ameboidal-type cell migration [macrophage] (PMID 28691037)
25. ameboidal-type cell migration [macrophage] activates phagocytic cup [macrophage] (PMID 28691037)
26. DAG [macrophage] activates PRKCE [macrophage] (PMID 28691037)
27. DAG [macrophage] activates PRKC [macrophage] (PMID 28691037)
28. PRKCE [macrophage] may activate unknown signalling cascades [macrophage] (PMID 28691037)
29. PRKC [macrophage] activates ERK1_2 (MAPK3, MAPK1) [macrophage] (PMID 28691037)
30. PRKC [macrophage] activates p38 (MAPK11, MAPK14, MAPK12, MAPK13) [macrophage] (PMID 28691037)
31. ERK1_2 (MAPK3, MAPK1) [macrophage] may activate unknown signalling cascades [macrophage] (PMID 28691037)
32. p38 (MAPK11, MAPK14, MAPK12, MAPK13) [macrophage] may activate unknown signalling cascades [macrophage] (PMID 28691037)
33. H+ [macrophage] => H+ [phagolysosome] (transport; catalysed by V-ATPase [phagolysosome]; PMID 28691037)
34. H+ [macrophage] => H+ [latephagosome] (transport; catalysed by V-ATPase [latephagosome]; PMID 28691037)
35. H+ [macrophage] => H+ [intermediatephagosome] (transport; catalysed by V-ATPase [intermediatephagosome]; PMID 28691037)
36. H+ [macrophage] => H+ [earlyphagosome] (transport; catalysed by V-ATPase [earlyphagosome]; PMID 28691037)
37. H+ [phagolysosome] activates digestion of microbes/particles/... [phagolysosome] (PMID 28691037)
38. digestion of microbes/particles/... [phagolysosome] activates phagocytosis, engulfment [macrophage] (PMID 32251387)
39. iC3b activates CR4 [macrophage] (PMID 28691037, 1358992)
40. iC3b activates CR3 [macrophage] (PMID 28691037, 1358992)
41. CR4 [macrophage] may activate unknown signalling cascades [macrophage] (PMID 28691037)
42. CR3 [macrophage] may activate CLIP1 [macrophage] (PMID 19114595)
43. CR3 [macrophage] may activate microtubule cytoskeleton organization [macrophage] (PMID 19114595)
44. CR3 [macrophage] activates RHOA [macrophage] (PMID 28691037)
45. CR3 [macrophage] => activated CR3 [macrophage] (catalysed by APBB1IP [macrophage]; PMID 28691037)
46. CLIP1 [macrophage] activates microtubule cytoskeleton organization [macrophage] (PMID 19114595)
47. CLIP1 [macrophage] => DIAPH1 [macrophage] (stimulated by microtubule cytoskeleton organization [macrophage]; PMID 19114595)
48. DIAPH1 [macrophage] activates actin filament polymerization [macrophage] (PMID 28691037)
49. RHOA [macrophage] activates ROCK1 [macrophage] (PMID 28691037)
50. RHOA [macrophage] activates DIAPH1 [macrophage] (PMID 28691037, 19114595)
51. MYH9 {empty} [macrophage] => MYH9 {phosphorylated} [macrophage] (catalysed by ROCK1 [macrophage]; PMID 28691037, 12194823)
52. MYH9 {phosphorylated} [macrophage] activates actin filament polymerization [macrophage] (PMID 28691037)
53. activated CR3 [macrophage] inhibits Glycocalyx [macrophage] (PMID 28691037)
54. activated CR3 [macrophage] inhibits PTPRC [macrophage] (PMID 28691037)
55. Glycocalyx [macrophage] inhibits CR4 [macrophage] (PMID 28691037, 1974032)
56. Glycocalyx [macrophage] inhibits CR3 [macrophage] (PMID 28691037, 1974032)
57. Glycocalyx [macrophage] inhibits FCGR3A [macrophage] (PMID 28691037, 1974032)
58. Glycocalyx [macrophage] inhibits FCGR2A [macrophage] (PMID 28691037, 1974032)
59. Glycocalyx [macrophage] inhibits FCGR1A [macrophage] (PMID 28691037, 1974032)
60. FCGR3A [macrophage] activates recognition of a target particle [macrophage] (PMID 28691037)
61. FCGR3A [macrophage] may activate CDC42 [macrophage] (PMID 28691037)
62. FCGR3A [macrophage] => FCGR3A {phosphorylated} [macrophage] (catalysed by Src-family kinases (LYN, LCK, HCK) [macrophage]; PMID 28691037)
63. recognition of a target particle [macrophage] may activate GSN [macrophage] (PMID 28691037)
64. recognition of a target particle [macrophage] may activate CFL1 [macrophage] (PMID 28691037)
65. recognition of a target particle [macrophage] may activate CORO1A [macrophage] (PMID 28691037)
66. CORO1A [macrophage] activates actin filament debranching [macrophage] (PMID 28691037)
67. CORO1A [macrophage] inhibits ARP2/3 complex [macrophage] (PMID 28691037)
68. CDC42 [macrophage] activates WAS [macrophage] (PMID 28691037)
69. WAS [macrophage] activates ARP2/3 complex [macrophage] (PMID 28691037)
70. FCGR2A [macrophage] activates recognition of a target particle [macrophage] (PMID 28691037)
71. FCGR2A [macrophage] may activate CDC42 [macrophage] (PMID 28691037)
72. FCGR2A [macrophage] => FCGR2A {phosphorylated} [macrophage] (catalysed by Src-family kinases (LYN, LCK, HCK) [macrophage]; PMID 28691037)
73. FCGR1A [macrophage] activates recognition of a target particle [macrophage] (PMID 28691037)
74. FCGR1A [macrophage] may activate CDC42 [macrophage] (PMID 28691037)
75. FCGR1A [macrophage] => FCGR1A {phosphorylated} [macrophage] (catalysed by Src-family kinases (LYN, LCK, HCK) [macrophage]; PMID 28691037)
76. PTPRC [macrophage] may inhibit Src-family kinases (LYN, LCK, HCK) [macrophage] (PMID 28691037)
77. FN1 activates α5β1 [macrophage] (PMID 28691037, 7525603)
78. LAT [macrophage] => LAT {phosphorylated} [macrophage] (catalysed by SYK [macrophage]; PMID 28691037)
79. GAB2 [macrophage] => GAB2 {phosphorylated} [macrophage] (catalysed by SYK [macrophage]; PMID 28691037)
80. Plasmodium falciparum-infected erythrocytes activates CD36 [macrophage] (PMID 28691037, 14722884, 12506336)
81. CD36 [macrophage] may activate unknown signalling cascades [macrophage] (PMID 28691037)
82. Gram-positive and Gram-negative bacteria activates MARCO [macrophage] (PMID 28691037, 9916718, 9468508)
83. MARCO [macrophage] may activate unknown signalling cascades [macrophage] (PMID 28691037)
84. IgG activates FCGR2A [macrophage] (PMID 28691037, 2139103)
85. IgG activates FCGR3A [macrophage] (PMID 28691037, 2139103)
86. IgG activates FCGR1A [macrophage] (PMID 28691037, 2139103)
87. C1q activates ? [macrophage] (PMID 10898508)
88. ? [macrophage] may activate C3 [macrophage] (PMID 10898508)
89. C3 [macrophage] => C3 [secreted] (transport; PMID 10898508)
90. C3 [secreted] activates uptake of srbc (PMID 10898508)
91. uptake of srbc may activate unknown signalling cascades [macrophage] (PMID 10898508)
92. IgA activates FCAR [macrophage] (PMID 28691037, 21937986)
93. SNARE complex [latephagosome] activates fusion with late endosomes [macrophage] (PMID 28691037, 11101518)
94. fusion with late endosomes [macrophage] activates phagocytosis, engulfment [macrophage] (PMID 32251387)
95. Lysosomal enzymes (Proteases, Lysozymes, Lipases, Cathepsins) [lysosome] => Lysosomal enzymes (Lipases, Proteases, Lysozymes, Cathepsins) [phagolysosome] (transport; catalysed by phagosome-lysosome fusion [macrophage]; PMID 28691037)
96. Lysosomal enzymes (Lipases, Proteases, Lysozymes, Cathepsins) [phagolysosome] activates digestion of microbes/particles/... [phagolysosome] (PMID 28691037)
97. Lysosome associated membrane proteins (LAMP) (LAMP1, LAMP2, LAMP3, CD68, LAMP5) [lysosome] => Lysosome associated membrane proteins (LAMP) (LAMP1, CD68, LAMP5, LAMP2, LAMP3) [phagolysosome] (transport; catalysed by phagosome-lysosome fusion [macrophage]; PMID 28691037)
98. phosphatidylinositol [earlyphagosome] => PI3P [earlyphagosome] (catalysed by PIK3C3 [earlyphagosome]; PMID 32251387)
99. PI3P [earlyphagosome] activates EEA1 [earlyphagosome] (PMID 28691037)
100. SNARE complex [macrophage] activates phagosome-lysosome fusion [macrophage] (PMID 32251387)
101. phagosome sealing [macrophage] may activate RAB5A [macrophage] (PMID 28691037)
102. RAB5A [macrophage] activates PIK3C3 [earlyphagosome] (PMID 28691037)
103. RAB5A [macrophage] activates EEA1 [earlyphagosome] (PMID 28691037)
104. RAB5A [macrophage] activates MON1A [earlyphagosome] (PMID 32251387)
105. RAB5A [macrophage] activates MON1B [earlyphagosome] (PMID 32251387)
106. RAB5A [macrophage] activates PIK3R4 [earlyphagosome] (PMID 32251387)
107. PIK3R4 [earlyphagosome] activates PIK3C3 [earlyphagosome] (PMID 32251387)
108. STX12:EEA1 [cytosol] activates endosomal vesicle fusion [macrophage] (PMID 28691037)
109. endosomal vesicle fusion [macrophage] may activate phagosome maturation [macrophage] (PMID 28691037)
110. endosomal vesicle fusion [macrophage] activates Endosomal-sorting complex required for transport (ESCRT) [intermediatephagosome] (PMID 32251387)
111. phagosome maturation [macrophage] may activate V-ATPase [earlyphagosome] (PMID 28691037)
112. phagosome maturation [macrophage] activates vpsC-homotypic protein-sorting (HOPS) complex [intermediatephagosome] (PMID 32251387)
113. vpsC-homotypic protein-sorting (HOPS) complex [intermediatephagosome] activates RAB7A [latephagosome] (PMID 32251387)
114. RAB7A [latephagosome] activates RILP [latephagosome] (PMID 28691037)
115. RAB7A [latephagosome] activates OSBPL1A [latephagosome] (PMID 32251387)
116. RILP [latephagosome] activates dynein-dynactin complex [latephagosome] (PMID 28691037)
117. dynein-dynactin complex [latephagosome] activates microtubule-based movement [macrophage] (PMID 28691037, 24088602)
118. microtubule-based movement [macrophage] may activate fusion with late endosomes [macrophage] (PMID 28691037, 24088602, 12944476)
119. OSBPL1A [latephagosome] activates dynein-dynactin complex [latephagosome] (PMID 32251387)
120. Endosomal-sorting complex required for transport (ESCRT) [intermediatephagosome] may activate formation of intraluminal vesicles [intermediatephagosome] (PMID 28691037)
121. formation of intraluminal vesicles [intermediatephagosome] may activate degradation of membrane-associated molecules [intermediatephagosome] (PMID 28691037)
122. FCAR:FCAR [cytosol] activates unknown signalling cascades [macrophage] (PMID 28691037, 21937986)
123. CR3:ITAM-containing proteins [cytosol] activates SYK [macrophage] (PMID 28691037, 20467426)
124. SYK [macrophage] activates Vav (VAV1, VAV2, VAV3) [macrophage] (PMID 28691037)
125. SYK [macrophage] activates PI3K [macrophage] (PMID 28691037)
126. SYK [macrophage] may activate Vav (VAV1, VAV2, VAV3) [macrophage] (PMID 28691037)
127. SYK [macrophage] activates FCGR3A {phosphorylated} [macrophage] (PMID 28691037)
128. SYK [macrophage] activates FCGR2A {phosphorylated} [macrophage] (PMID 28691037)
129. SYK [macrophage] activates FCGR1A {phosphorylated} [macrophage] (PMID 28691037)
130. Vav (VAV1, VAV2, VAV3) [macrophage] activates RHOA [macrophage] (PMID 28691037)
131. Vav (VAV1, VAV2, VAV3) [macrophage] activates Rac [macrophage] (PMID 28691037)
132. Vav (VAV1, VAV2, VAV3) [macrophage] may activate Rho [macrophage] (PMID 28691037)
133. Rho [macrophage] may activate ARP2/3 complex [macrophage] (PMID 28691037)
134. CR3:VCL [cytosol] activates activated CR3 [macrophage] (catalysed by RAP1A [macrophage]; PMID 28691037)
135. CR3:FERMT3 [cytosol] activates activated CR3 [macrophage] (catalysed by RAP1A [macrophage]; PMID 28691037)
136. CR3:TLN1 [cytosol] activates activated CR3 [macrophage] (catalysed by RAP1A [macrophage]; PMID 28691037)
137. DAG:Ca2+ [cytosol] activates RAPGEF2 [macrophage] (PMID 28691037)
138. RAPGEF2 [macrophage] activates RAP1A [macrophage] (PMID 28691037)
139. RAP1A [macrophage] activates APBB1IP [macrophage] (PMID 28691037)
140. PLCG1:FCGR3A complex [cytosol] activates FCGR3A complex [macrophage] (PMID 28691037)
141. GAB2:FCGR3A complex [cytosol] activates FCGR3A complex [macrophage] (PMID 28691037)
142. GRB2:FCGR3A complex [cytosol] activates FCGR3A complex [macrophage] (PMID 28691037)
143. PLCG1:FCGR2A complex [cytosol] activates FCGR2A complex [macrophage] (PMID 28691037)
144. GAB2:FCGR2A complex [cytosol] activates FCGR2A complex [macrophage] (PMID 28691037)
145. GRB2:FCGR2A complex [cytosol] activates FCGR2A complex [macrophage] (PMID 28691037)
146. PLCG1:FCGR1A complex [cytosol] activates FCGR1A complex [macrophage] (PMID 28691037)
147. GAB2:FCGR1A complex [cytosol] activates FCGR1A complex [macrophage] (PMID 28691037)
148. FCGR1A complex:GRB2 [cytosol] activates FCGR1A complex [macrophage] (PMID 28691037)
149. LAT:FCGR3A complex [cytosol] activates FCGR3A complex [macrophage] (PMID 28691037)
150. LAT:FCGR2A complex [cytosol] activates FCGR2A complex [macrophage] (PMID 28691037)
151. FCGR1A complex:LAT [cytosol] activates FCGR1A complex [macrophage] (PMID 28691037)

Genes: CD36, MSR1, MRC1, ITPR1, MAPK11, MAPK14, MAPK12, MAPK13, ITGAV, ITGB3, WASF1, ACTR2, ACTR3, LBP, FCGR1A, FCGR2A, FCGR3A, C3, FN1, SYK, LAT, GRB2, GAB2, PLCG1, CDC42, WAS, PRKCE, RAPGEF2, RAP1A, APBB1IP, TLN1, FERMT3, VCL, CORO1A, CFL1, GSN, RHOA, ROCK1, DIAPH1, CLIP1, MYH9, RAB5A, EEA1, PIK3C3, STX12, RAB7A, RILP, ITGB2, ITGAM, ITGAX, ITGB1, ITGA5, ARPC2, ARPC3, ARPC4, ARPC5, RAC1, RAC2, ABI2, NCKAP1, BRK1, PTPRJ, CD44, VPS11, VPS16, VPS18, VPS33A, VPS39, VPS41, STX7, STX8, VAMP8, VTI1B, LYN, LCK, HCK, VAV1, VAV2, VAV3, LAMP1, CD68, LAMP5, LAMP3, MON1A, MON1B, PIK3R4, OSBPL1A, VAMP7, MAPK3, MAPK1

Small molecules and drugs: LPS, Ca2+, Polysaccharides of some yeast cells, Mannan, LTA, PIP2, IP3, DAG, PIP3, H+, Hyaluronic acid, PI3P, phosphatidylinositol

Outcomes and processes: phagocytosis, engulfment, fusion with late endosomes, microtubule-based movement, formation of intraluminal vesicles, degradation of membrane-associated molecules, endosomal vesicle fusion, phagosome maturation, phagosome-lysosome fusion, digestion of microbes/particles/..., unknown signalling cascades, recognition of a target particle, phagocytic cup, phagosome sealing, ameboidal-type cell migration, actin filament polymerization, actin filament debranching, myosin ii filament organization, microtubule cytoskeleton organization, uptake of srbc